γ-butyrobetainyl-CoA:carnitine CoA transferase (Crotonobetainyl-CoA:carnitine CoA-transferase, caiB, UniProt P31572)

Organism: Escherichia coli K-12
EC: 2.8.3.21
Copies in the complex: 2

Function
Involved in catalytic activity. Catalyzes the reversible transfer of the CoA moiety from gamma-butyrobetainyl-CoA to L-carnitine to generate L-carnitinyl- CoA and gamma-butyrobetaine. Is also able to catalyze the reversible transfer of the CoA moiety from gamma-butyrobetainyl- CoA or L-carnitinyl-CoA to crotonobetaine to generate crotonobetainyl-CoA.

Reactions catalysed
γ-Butyrobetainyl-CoA + L-Carnitine => L-Carnitinyl-CoA + 3-Dehydroxycarnitine

Reactions it takes part in
L-carnitine dehydratase => γ-butyrobetainyl-CoA:carnitine CoA transferase